MNXR182185: prejadomycin monooxygenase/dehydratase

Reaction: 8-methyltetraphene-1,5,6,11,12-pentol (MNXM10451) + NADP(+) (MNXM5) + 2 H2O (WATER) = H(+) (MNXM1) + prejadomycin (MNXM6392) + O2 (MNXM735438) + NADPH (MNXM738702)
Mass and charge balanced.
Compounds:
- 8-methyltetraphene-1,5,6,11,12-pentol (MNXM10451; metacycM:CPD-12951), C19H14O5, charge 0, SMILES CC1=CC2=C(C(O)=C1)C1=C(O)C3=CC=CC(O)=C3C(O)=C1C(O)=C2
- NADP(+) (MNXM5; chebi:58349), C21H25N7O17P3, charge -3, SMILES NC(=O)C1=CC=C[N+]([C@@H]2O[C@H](COP(=O)([O-])OP(=O)([O-])OC[C@H]3O[C@@H](N4C=NC5=C4N=CN=C5N)[C@H](OP(=O)([O-])[O-])[C@@H]3O)[C@@H](O)[C@H]2O)=C1
- H2O (WATER; mnx:WATER), H2O, charge 0, SMILES [H]O[H]
- H(+) (MNXM1; mnx:PROTON), H, charge 1, SMILES [H+]
- prejadomycin (MNXM6392; metacycM:CPD-12950), C19H16O5, charge 0, SMILES CC1=CC(=O)[C@@H]2C3=CC4=CC=CC(O)=C4C(O)=C3C(=O)C[C@]2(O)C1
- O2 (MNXM735438; chebi:15379), O2, charge 0, SMILES O=O
- NADPH (MNXM738702; chebi:57783), C21H26N7O17P3, charge -4, SMILES NC(=O)C1=CN([C@@H]2O[C@H](COP(=O)([O-])OP(=O)([O-])OC[C@H]3O[C@@H](N4C=NC5=C4N=CN=C5N)[C@H](OP(=O)([O-])[O-])[C@@H]3O)[C@@H](O)[C@H]2O)C=CC1

The same reaction in each source database:
- ModelSEED rxn37100 (prejadomycin monooxygenase/dehydratase; 2,3-dehydro-UWM6 monooxygenase/dehydratase; RXN-11982.c.metaexp.NADP_NADPH): NADPH + O2 + H+ + 2,3-Dehydro-UWM6 = 2 H2O + NADP + 8-methyltetraphene-1,5,6,11,12-pentol
